MNXR176327: UDP-galactose-dependent digalactosyldiacylglycerol synthase

Reaction: UDP (MNXM1102128) + H(+) (MNXM1) + 1-18:2-2-16:0-digalactosyldiacylglycerol (MNXM9562) = UDP-alpha-D-galactose (MNXM1104754) + 1-(9Z,12Z-octadecadienoyl)-2-hexadecanoyl-3-beta-D-galactosyl-sn-glycerol (MNXM7974)
Mass and charge balanced.
EC numbers: 2.4.1.241 (digalactosyldiacylglycerol synthase)

The same reaction in each source database:
- ModelSEED rxn22691 (UDP-galactose-dependent digalactosyldiacylglycerol synthase; DGD1; DGD2; DGDG synthase (ambiguous); RXN-1225.c.metaexp.CPD-8073_CPD-8161; UDP-galactose-dependent DGDG synthase; UDP-galactose:3-(beta-D-galactosyl)-1,2-diacyl-sn-glycerol 6-alpha-galactosyltransferase; UDP-galactose:MGDG galactosyltransferase; digalactosyldiacylglycerol synthase): UDP-galactose + 1-(9Z,12Z-octadecadienoyl)-2-hexadecanoyl-3-O-beta-D-galactosyl-sn-glycerol = UDP + 1-18:2-2-16:0-digalactosyldiacylglycerol
- ModelSEED rxn33620 (UDP-galactose-dependent digalactosyldiacylglycerol synthase; DGD1; DGD2; DGDG synthase (ambiguous); RXN-1225.d.metaexp.CPD-8073_CPD-8161; UDP-galactose-dependent DGDG synthase; UDP-galactose:3-(beta-D-galactosyl)-1,2-diacyl-sn-glycerol 6-alpha-galactosyltransferase; UDP-galactose:MGDG galactosyltransferase; digalactosyldiacylglycerol synthase): UDP-galactose + 1-(9Z,12Z-octadecadienoyl)-2-hexadecanoyl-3-O-beta-D-galactosyl-sn-glycerol = UDP + 1-18:2-2-16:0-digalactosyldiacylglycerol
- ModelSEED rxn33621 (RXNQT-4224; DGD1; DGD2; DGDG synthase (ambiguous); UDP-galactose-dependent DGDG synthase; UDP-galactose-dependent digalactosyldiacylglycerol synthase; UDP-galactose:3-(beta-D-galactosyl)-1,2-diacyl-sn-glycerol 6-alpha-galactosyltransferase; UDP-galactose:MGDG galactosyltransferase; digalactosyldiacylglycerol synthase; rxn1519_m): UDP-galactose + 1-(9Z,12Z-octadecadienoyl)-2-hexadecanoyl-3-O-beta-D-galactosyl-sn-glycerol = UDP + 1-18:2-2-16:0-digalactosyldiacylglycerol
- ModelSEED rxn37716 (RXN-1225.c.araexp.CPD-8073_CPD-8161): 1-(9Z,12Z-octadecadienoyl)-2-hexadecanoyl-3-O-beta-D-galactosyl-sn-glycerol + UDP-D-galactopyranose = UDP + 1-18:2-2-16:0-digalactosyldiacylglycerol
